Reaction: 1,4-dihydroxy-2-naphthoyl-CoA (MNXM1091615) + H2O (WATER) = H(+) (MNXM1) + 1,4-dihydroxy-2-naphthoate (MNXM552) + CoA (MNXM727276)
Mass and charge balanced.
Compounds:
- 1,4-dihydroxy-2-naphthoyl-CoA (MNXM1091615; chebi:58897), C32H38N7O19P3S, charge -4, SMILES CC(C)(COP(=O)([O-])OP(=O)([O-])OC[C@H]1O[C@@H](N2C=NC3=C2N=CN=C3N)[C@H](O)[C@@H]1OP(=O)([O-])[O-])[C@@H](O)C(=O)NCCC(=O)NCCSC(=O)C1=C(O)C2=C(C=CC=C2)C(O)=C1
- H2O (WATER; mnx:WATER), H2O, charge 0, SMILES [H]O[H]
- H(+) (MNXM1; mnx:PROTON), H, charge 1, SMILES [H+]
- 1,4-dihydroxy-2-naphthoate (MNXM552; chebi:11173), C11H7O4, charge -1, SMILES O=C([O-])C1=C(O)C2=C(C=CC=C2)C(O)=C1
- CoA (MNXM727276; chebi:57287), C21H32N7O16P3S, charge -4, SMILES CC(C)(COP(=O)([O-])OP(=O)([O-])OC[C@H]1O[C@@H](N2C=NC3=C2N=CN=C3N)[C@H](O)[C@@H]1OP(=O)([O-])[O-])[C@@H](O)C(=O)NCCC(=O)NCCS

The same reaction in each source database:
- BiGG: Coenzyme A + 1,4-Dihydroxy-2-naphthoate + H+ = 1,4-dihydroxy-2-napthoyl-CoA + H2O H2O
- BiGG: Coenzyme A + H+ + 1,4-Dihydroxy-2-naphthoate = H2O H2O + 1,4-Dihydroxy-2-naphthoyl-CoA
- BiGG: Coenzyme A + 1,4-Dihydroxy-2-naphthoate + H+ = H2O H2O + 1,4-Dihydroxy-2-naphthoyl-CoA
- KEGG: 1,4-Dihydroxy-2-naphthoyl-CoA + H2O <=> 1,4-Dihydroxy-2-naphthoate + CoA
- MetaCyc: 1,4-dihydroxy-2-naphthoyl-CoA + H2O => H+ + 1,4-dihydroxy-2-naphthoate + coenzyme A
- Rhea: 1,4-dihydroxy-2-naphthoyl-CoA + H2O = 1,4-dihydroxy-2-naphthoate + CoA + H(+)
- ModelSEED: H2O + 1,4-Dihydroxy-2-naphthoyl-CoA = CoA + H+ + 1-4-Dihydroxy-2-naphthoate
- VMH: Water + 1,4-Dihydroxy-2-naphthoyl-CoA => h + Coenzyme A + 1,4-Dihydroxy-2-naphthoate

Names: 1,4-dihydroxy-2-napthoyl-CoA thioesterase; 1,4-dihydroxy-2-naphthoyl-CoA hydrolase; Naphthoate synthase b; DHNA-CoA thioesterase; R07262; RXN-9311.d; RXN-9311.x
EC numbers: 3.1.2.28 (1,4-dihydroxy-2-naphthoyl-CoA hydrolase)
Source identifiers: BiGG DHNCOAT, BiGG NPHS_x, BiGG NPHSb, KEGG R07262, MetaCyc RXN-9311, Rhea 26309, ModelSEED rxn05023, ModelSEED rxn25493, ModelSEED rxn25494, VMH NCOAH
MetaNetX MNXR159798
